Automatic matches of the figure's words to Homo sapiens gene names (unchecked): DMD, FOXO1, MYOG

Caption: Summary diagram of AGH treatment in mdx mice. AGH treatment reduced ROS and apoptosis by restoring mitochondrial autophagy, restored the composition of muscle fiber types, and improved muscle force through the AKT/FOXO1 signaling pathway
Paper: Aminoguanidine hemisulfate improves mitochondrial autophagy, oxidative stress, and muscle force in Duchenne muscular dystrophy via the AKT/FOXO1 pathway in mdx mice. Shiyue Sun, et al. Skelet Muscle. 2025;15(NA). PMC11726948, F8
Pathway figure: Summary diagram of AGH treatment in mdx mice
